Candidate Homo sapiens genes, from OCR of the figure and alias matching: CASP10, CASP1, CASP8, CASP2, CASP14, BAX, CASP9, CASP7, CASP12, CASP5, BAK1, CASP3, TNFRSF10A, CASP4, TNFSF10, CASP6, FADD

Caption: TRAIL-induced apoptosis signaling pathway via the death receptors DR4 and DR5. The incoming trimeric ligand TRAIL recruits three receptors into a complex. The induced juxtaposition of the intracellular domains triggers recruitment of the intracellular signaling components forming the Death-Inducing Signaling Complex (DISC) and leading to the caspase cascade and cell death. DD: Death Domain; DED: Death Effector Domains; FADD: Fas-Associated protein with Death Domain; c-FLIP: cellular FLICE-inhibitory protein; BAK: B cell-CELL/Lymphoma 2 (Bcl-2) homologous Antagonist Killer; BAX: Bcl-2-Associated X; Bid: BH3-interacting domain death agonist.
Paper: TRAIL receptor signaling and therapeutic option in bone tumors: the trap of the bone microenvironment. Gaëlle Picarda, et al. Am J Cancer Res. 2012;2(1):45-64. PMC3236571, F3
Pathway figure: TRAIL-induced apoptosis signaling pathway via the death receptors DR4 and DR5
